D-Alanine metabolism in Xylella fastidiosa
Subsystem of Oliveira2022 - GSM Model of the Xylella fastidiosa’s_iMS508 (BioModels MODEL2205020002), a genome-scale metabolic model of Xylella fastidiosa. It holds 2 reactions and 2 genes.

reaction | equation | compartment | EC | gene rule | PMID
L-Alanine<=>D-Alanine | L-Alanine <=> D-Alanine | cytoplasmic | 5.1.1.1 | B9J09_RS10245 | -
ATP+2D-Alanine=>ADP+Orthophosphate+D-Alanyl-D-alanine | 2 D-Alanine + ATP => ADP + Orthophosphate + D-Alanyl-D-alanine | cytoplasmic | 6.3.2.4 | B9J09_RS10475 | -